A biochemical reaction

Equation
UDP-alpha-D-galactose + D-Galactosyl-(1->4)-beta-D-glucosyl-R <=> UDP + D-Galactosyl-(1->3)-beta-D-galactosyl-(1->4)-beta-D-glucosyl-R

Compounds
- UDP (C00015, C9H14N2O12P2)
- UDP-alpha-D-galactose (C00052, C15H24N2O17P2)
- D-Galactosyl-(1->4)-beta-D-glucosyl-R (C04247, C12H21O11R)
- D-Galactosyl-(1->3)-beta-D-galactosyl-(1->4)-beta-D-glucosyl-R (C04775, C18H31O16R)

Substrate-product pairs
- UDP / UDP-alpha-D-galactose (RC00005)
- D-Galactosyl-(1->4)-beta-D-glucosyl-R / D-Galactosyl-(1->3)-beta-D-galactosyl-(1->4)-beta-D-glucosyl-R (RC00049)

This reaction is UDP-alpha-D-galactose:D-galactosyl-(1->4)-beta-D-glucosyl-R 3-beta-galactosyltransferase.
KEGG reaction R04431

Enzymes
- lactosylceramide beta-1,3-galactosyltransferase (EC 2.4.1.179)

Cross-references
- RHEA: 18416
